# PAX7
Organism: Homo sapiens
Identifier: P23759
Protein name: Paired box protein Pax-7

Regulation collected from pathway and interaction resources:
- CARM1 (Histone-arginine methyltransferase CARM1) activates PAX7 [SIGNOR; PMID 22863532, 29681515]
- ABL1 (Tyrosine-protein kinase ABL1) activates PAX7 [SIGNOR; PMID 33777928]
- RBPJ (Recombining binding protein suppressor of hairless) activates PAX7 [SIGNOR; PMID 22493066]
- Signalling regulators without a cited paper, each inhibits PAX7: PAX3 [Wang]
- AEBP2+EED+EZH2+RBBP4+SUZ12 complex represses transcription of PAX7 [SIGNOR; PMID 20887952]
- AR (Androgen receptor) regulates transcription of PAX7 [HTRIdb; PMID 20610535]
- EZH2+SUZ12+YY1 complex represses transcription of PAX7 [SIGNOR; PMID 20887952]
- NOTCH1+NOTCH2+RBPJ complex induces transcription of PAX7 [SIGNOR; PMID 22493066]
- NOTCH1+NOTCH3+RBPJ complex induces transcription of PAX7 [SIGNOR; PMID 22493066]
- NOTCH1+NOTCH4+RBPJ complex induces transcription of PAX7 [SIGNOR; PMID 22493066]
- NOTCH1+RBPJ complex induces transcription of PAX7 [SIGNOR; PMID 22493066]
- PRDM14 (PR domain zinc finger protein 14) regulates transcription of PAX7 [PAZAR, ReMap, DoRothEA confidence B; PMID 20953172]
- hsa-miR-129 targets the mRNA of PAX7 [miRTarBase; PMID 37294527]
- hsa-miR-27b targets the mRNA of PAX7 [miRTarBase; PMID 19666532]
- Binding partners, no direction known: CRK [DOMINO, SPIKE; PMID 17474147]; FYN [DOMINO, SPIKE; PMID 17474147]; NCK1 [DOMINO, SPIKE; PMID 17474147]; SRC [DOMINO, SPIKE; PMID 17474147]

Intercellular roles and location: intracellular
SIGNOR pathways: Rhabdomyosarcoma